Protein complexes predicted from mass spectrometry experiments, hu.MAP 3.0, confidence level 1 of 6 (1 is the highest)
Organism: Homo sapiens
Each line gives the genes, then the name.

OPA3, PCDHB1 -> Complex 04520.1
ELF1, KLHL6, RC3H2 -> Complex 04521.1
ATP7B, P2RY2 -> Complex 04522.1
FUOM, GBX2, GBX1 -> Complex 04523.1
ATP6V1G2, VDR -> Complex 04524.1
H1-7, SPATS2 -> Complex 04525.1
EPHA2, EPHA6 -> Complex 04526.1
DIPK1A, DIPK1B -> Complex 04527.1
CFP, CRTAC1 -> Complex 04528.1
ACTR2, CHURC1, ARPC1A, ACTR3B -> Complex 04529.1
PGC, MAT2A, MAT1A, MAT2B -> Complex 04530.1
ANKRD49, FKBPL -> Complex 04531.1
CYB5A, HMGCS1, PGM2, RDH12 -> Complex 04532.1
MYC, FOXR1 -> Complex 04533.1
PLPP1, PLPP2 -> Complex 04534.1
KDM4B, TCEA1, PLCB3, ARHGAP18, PUS7 -> Complex 04535.1
TIMM44, GNAL, MAGED2 -> Complex 04536.1
LNP1, FOXO3, PFKFB2, SRGAP2, SASH1, BRAF, TFEB, PTPN3, CDC25B, HDAC4, FOXO4, YWHAH, SPIRE1, FOXO1, TIAM1, FAM53B, SMTNL2, SYDE2, KIAA0930, DENND4A, SRGAP1, PACS2, PTOV1, SPIRE2, BAD, SPATA13, SAMD4A, HDAC5, IRS2 -> Complex 04537.1
TTC4, ZNF532 -> Complex 04538.1
EWSR1, CAPN13 -> Complex 04539.1
MON1B, KIF16B -> Complex 04540.1
RBM34, SPTY2D1 -> Complex 04541.1
RING1, PCGF3, KDM2B, AUTS2, FBRS, FBRSL1 -> Complex 04542.1
POTEB, POTEB3, Q86YR6 -> Complex 04543.1
RTTN, OPALIN -> Complex 04544.1
INPP4A, NXT2 -> Complex 04545.1
PTTG1, ESPL1 -> Complex 04546.1
UBE2K, Q6ZMK1 -> Complex 04547.1
NUP160, NUP85 -> Complex 04548.1
GEMIN2, PPIH, HTATSF1, SNUPN, SNRPB2, SNRPA, SNRPC, SNRPB, CLNS1A, GEMIN4, SNRPE, SNRPF, SNRPD1, SNRPD2, SNRPD3, SNRPN, LSM11, SF3A3, SF3B3, SF3B4, SF3A2, SF3A1, ZRSR2, SNRNP35, Q16637, SNRNP48, DDX46, PHF5A, DDX42, CMTR2, PDCD7, GPATCH11, GEMIN5, SNRNP27, GEMIN6, LSM10, CCDC97, TOE1, RNPC3, TGS1, SNRNP25, SF3B5, SLC4A1AP, GEMIN7, PRKRIP1, GEMIN8, AKAP7, ZMAT5, DDX20, SF3B6, STRAP, PAXBP1 -> Complex 04549.1
PGAP2, NFU1 -> Complex 04550.1
DIAPH1, SOWAHC -> Complex 04551.1
C16orf96, GRB2, SOS2, GAREM2, GAREM1 -> Complex 04552.1
SERPINA9, TXNDC5, NODAL -> Complex 04553.1
REV3L, POLD1, POLD2, POLD3, POLD4 -> Complex 04554.1
HNRNPC, PABPC4L -> Complex 04555.1
HBB, P69905, DKK2 -> Complex 04556.1
P2RX1, TMED8, GOLPH3L -> Complex 04557.1
ABCA8, ABCA6 -> Complex 04558.1
ARHGAP10, ROR1, SYT2, TRMT10A -> Complex 04559.1
